Organism: Haemophilus parasuis SH0165
Source: RegPrecise 3
Regulator type: Transcription factor
Regulation mode: activator
Size: 1 genes in 1 operons
Method: comparative genomics reconstruction; positions are relative to the first gene's start codon

Regulated operons:
Operon czcD
  Site: ACCCTGTAATGACTACGGAGT at -61 (score 5.7)
  czcD (HAPS_1831): Co/Zn/Cd efflux protein

Regulon: CadR-PbrR regulon
Biological process: Lead resistance; Cadmium resistance
Effector: Lead ion, (Pb2+); Cadmium, ion (Cd2+)
Regulator family: MerR
Regulator locus tag: HAPS_1830
Regulog: CadR-PbrR - Pasteurellales
